Rab11fip4 (MGI:MGI:2442920)
GO-CAM causal activity model. Organism: Mus musculus.

Annotated activities:
- Rab11fip4 acts causally upstream of or within positive regulation of G1 to G0 transition (occurs in retina) [mutant phenotype: PMID 17089410]
- Rab11fip4 acts causally upstream of or within neural retina development (occurs in retina) [mutant phenotype: PMID 17089410]
Other statements:
- Rab11fip4 (located in perinuclear region of cytoplasm) [mutant phenotype: PMID 17089410]